Pathway figure: Proposed hypothesis for in vivo antifibrotic signaling pathway of serelaxin in kidney
Paper: Involvement of Cyclic Guanosine Monophosphate-Dependent Protein Kinase I in Renal Antifibrotic Effects of Serelaxin. Veronika Wetzl, et al. Front Pharmacol. 2016;7:195. PMC4940422, F8
Text mining of the figure suggests these Homo sapiens genes: TGFB1, TGFB2, TGFB3, SMAD1, SMAD4, SMAD5, SMAD6, SMAD7, SMAD9, SMAD2, SMAD3, PRKG1, EPHB2, MAPK1, MAPK3, COL6A1, COL6A2, COL6A3, COL6A5, COL6A6, COL7A1, COL8A1, COL8A2, COL9A1, COL9A2, COL9A3, COL10A1, COL11A1, COL11A2, COL12A1, COL13A1, COL14A1, COL15A1, COL16A1, COL17A1, COL18A1, COL19A1, COL20A1, COL21A1, COL22A1, COL23A1, COL24A1, COL25A1, COL26A1, COL27A1, COL28A1, COL1A1, COL1A2, COL4A1, COL4A2, COL4A3, COL4A4, COL4A5, COL4A6, COL5A1, COL5A2, COL5A3, CCN2, ACTA1, PDE5A, NT5C2, RXFP1

Caption: Proposed hypothesis for in vivo antifibrotic signaling pathway of serelaxin in kidney. Serelaxin mediates its antifibrotic effect via RXFP1/cGMP/cGKI to inhibit TGF-β dependent Smad- and ERK-phosphorylation, which subsequently decreases ECM accumulation and suppresses profibrotic stimuli; α-SMA, α-smooth muscle actin; cGKI, cGMP-dependent protein kinase I; cGMP, cyclic guanosine monophosphate; CTGF, connective tissue growth factor; ECM, extracellular matrix; ERK, extracellular-signal regulated kinase; GMP, guanosine monophosphate; MMPs, matrix metalloproteinases; PDE5a, phosphodiesterase 5a; RXFP1, relaxin family peptide receptor 1; Smad, small mothers against decapentaplegic protein; TGF-β, transforming growth factor-β.
